Complex: AMT1-3 homotrimer
Organism: Arabidopsis thaliana
Complex Portal accession: CPX-3581
Also called: AMT1;3 homotrimer
Assembly: Homotrimer

High affinity ammonium transporter complex that enables the transfer of ammonium across the plasma membrane into the cell under nitrogen-deficient growth conditions. Critical for allosteric regulation of transport activity which enables plant roots to repress ammonium uptake at elevated ammonium supplies.

Properties: Interaction between the nonphosphorylated, cytosolic C terminus of one subunit and the pore region of a neighbouring subunit opens the pore. C-terminal phosphorylation of any one subunit leads to trans-inactivation of the whole complex.

Gene Ontology: ammonium transmembrane transporter activity (GO:0008519); ammonium transmembrane transport (GO:0072488); ammonium transmembrane transporter complex (GO:0110067)

Components:
1. AMT1-3 (Ammonium transporter 1 member 3, UniProt Q9SQH9), 3 copies

Evidence: physical interaction evidence used in manual assertion (ECO:0000353); intact:EBI-16716550